# CGRP receptor complex
Type: complex
Organism: Homo sapiens
Identifier: SIGNOR-C715
Members: RAMP1, CALCRL

Targets:
CGRP receptor complex (complex) up-regulates the activity of GNAS by binding. PMID 12196109